Enzyme: menaquinol oxidase (H+-transporting)
EC 7.1.1.5
Class: Translocases > Catalysing the translocation of protons > Linked to oxidoreductase reactions
Systematic name: menaquinol:oxygen oxidoreductase (H+-transporting)
Also called: cytochrome aa3-600 oxidase; cytochrome bd oxidase; menaquinol:O2 oxidoreductase (H+-transporting)

Reaction:
- 2 menaquinol + O2 + n H+[side 1] = 2 menaquinone + 2 H2O + n H+[side 2]

Reactions in KEGG:
- 2 Menaquinol + Oxygen + n H+ <=> 2 Menaquinone + 2 H2O + n H+ (R09492)

Substrates:
- menaquinol; O2; H+[side 1]

Products:
- menaquinone; H2O; H+[side 2]

Comment:
- Cytochrome aa3-600, one of the principal respiratory oxidases from Bacillus subtilis, is a member of the heme-copper superfamily of oxygen reductases, and is a close homologue of the cytochrome bo3 ubiquinol oxidase from Escherichia coli, but uses menaquinol instead of ubiquinol as a substrate.The enzyme also pumps protons across the membrane bilayer, generating a proton motive force.

Orthologs:
- cytochrome aa3-600 menaquinol oxidase subunit II (qoxA, K02826)
- cytochrome aa3-600 menaquinol oxidase subunit IV (qoxD, K02829)
- cytochrome aa3-600 menaquinol oxidase subunit III (qoxC, K02828)
- cytochrome aa3-600 menaquinol oxidase subunit I (qoxB, K02827)

History:
- EC 7.1.1.5 created 2011 as EC 1.10.3.12, transferred 2018 to EC 7.1.1.5

References:
- Lauraeus M and Wikstrom M. The terminal quinol oxidases of Bacillus subtilis have different energy conservation properties. J Biol Chem 268:11470-3 (1993) PMID:8388393
- Lemma E et al. Properties of the menaquinol oxidase (Qox) and of qox deletion mutants of Bacillus subtilis. Arch Microbiol 163:432-8 (1995) PMID:7575098
- Yi SM et al. Characterization of the semiquinone radical stabilized by the cytochrome aa3-600  menaquinol oxidase of Bacillus subtilis. J Biol Chem 285:18241-51 (2010) PMID:20351111
